Regulon: FMN regulon
Species: Xanthomonas axonopodis pv. citri str. 306
Database: RegPrecise 3
Biological process: Riboflavin biosynthesis
Effector: Flavin mononucleotide
Regulator family: RF00050
Regulog: FMN - Xanthomonadales
Regulator type: RNA regulatory element
Size: 2 genes in 1 operons
Method: comparative genomics reconstruction; positions are relative to the first gene's start codon

Regulated operons:
Operon ribE-ribBA
  Element: AACGTCTTCAGGGCG... at -346 (score 96)
  ribE (XAC0748): Riboflavin synthase alpha chain (EC 2.5.1.9)
  ribBA (XAC0749): 3,4-dihydroxy-2-butanone 4-phosphate synthase / GTP cyclohydrolase II (EC 3.5.4.25)
